Subunit: TAF2
Organism: Homo sapiens

Complexes listed under this subunit:
1. HT_SC_Cluster360: TAF2, TAF8 [Compleat]